Automatic matches of the figure's words to Homo sapiens gene names (unchecked): UVRAG, LAP, ATG14, ATG16L1, WIPI2, ATG5, ATG3, ATG7, ATG12
Automatic matches of the figure's words to Mus musculus gene names (unchecked): Uvrag, Atg14, Atg16l1, Wipi2, Ccd, Atg5, Atg3, Atg7, Atg12, Ps

Caption: (A) Autophagy. Autophagy is activated in response to a fall in amino acids, which leads to inhibition of mammalian target of rapamycin (mTOR) and activation of the ULK1/FIP200 initiation complex (i) and downstream activation of the PI3K complex containing Beclin1, ATG14, and VPS34. The PI3K activity of VPS34 generates PIP3 in autophagosome membranes, which provide a platform for binding of WIPI2 (ii). WIPI2 binds to the coiled coil domain (CCD) of ATG16L1, leading to recruitment of the LC3 conjugation complex (ATG5-ATG12, ATG3, and ATG7). The conjugation reaction results in conversion of LC3I to LC3II and covalent binding of LC3 to PE in the autophagosome membrane (iii and iv). (B) LAP/CASM and the V-ATPase-ATG16L1 axis. LC3 conjugation in phagocytic cells is activated by TLR signaling through a complex containing Rubicon, Beclin1, UVRAG, VPS15, and VPS34 (i). TLR signaling activates VPS34 within the complex leading to generation of PIP3 in phagosome membranes (ii) to generate a binding site for p40phox that stabilizes the NADPH complex (NOX2, p47phox, p40phox, and p67phox). At the same time, binding of Rubicon to p22phox increases production of reactive oxygen species (ROS). Generation of ROS increases the pH in the lumen of the phagosome (iii) stimulating assembly of the Vo V1 subunits of Vo-V1 (iv). It is also possible that ROS can act directly on V-ATPase (?). V-ATPase binds to the WD domain of ATG16L1, leading to recruitment of the LC3 conjugation complex (ATG5-ATG12, ATG3, and ATG7) to the phagosome and conjugation of LC3 to phosphatidylserine (PS) and phosphatidylethanolamine (PE) in the phagosome membrane (v). A similar ROS-dependent pathway involving assembly of V-ATPase operates in nonphagocytic cells, but the precise components of the NADPH oxidase complex are unclear.
Paper: Control of infection by LC3-associated phagocytosis, CASM, and detection of raised vacuolar pH by the V-ATPase-ATG16L1 axis. Yingxue Wang, et al. Sci Adv. 2022 Oct;8(43):eabn3298. PMC9604538, F2
Pathway figure: Pathways for ATG16L1-mediated conjugation of LC3 to membranes during autophagy and LAP/CASM conjugation via the V-ATPase-ATG16L1 axis
